Organism: Listeria monocytogenes serotype 4b (strain CLIP80459)

Member: Coproheme decarboxylase, gene chdC (Lm4b_02135), UniProt C1KX66, EC 1.3.98.5
  Fe-coproporphyrin III + 2 H2O2 + 2 H(+) => heme b + 2 CO2 + 4 H2O [RHEA:56516]
  Fe-coproporphyrin III + H2O2 + H(+) => harderoheme III + CO2 + 2 H2O [RHEA:57940]
  harderoheme III + H2O2 + H(+) => heme b + CO2 + 2 H2O [RHEA:57944]
  Cofactors: Fe-coproporphyrin III
  Evidence for the pathway: by sequence model

Pathway: protoheme biosynthesis (porphyrin-containing compound metabolism) in Listeria monocytogenes serotype 4b (strain CLIP80459).
